a 5'-end (N(2),N(7)-dimethyl 5'-triphosphoguanosine)-(purine-ribonucleoside) in mRNA (cpd42556) in ModelSEED biochemistry

Formed in:
- S-Adenosyl-L-methionine + a 5'-end (N(7)-methyl 5'-triphosphoguanosine)-(purine-ribonucleoside) in mRNA <=> S-Adenosyl-homocysteine + H+ + a 5'-end (N(2),N(7)-dimethyl 5'-triphosphoguanosine)-(purine-ribonucleoside) in mRNA (rxn53646)
Consumed in:
- S-Adenosyl-L-methionine + a 5'-end (N(2),N(7)-dimethyl 5'-triphosphoguanosine)-(purine-ribonucleoside) in mRNA <=> S-Adenosyl-homocysteine + H+ + a 5'-end (N(2),N(2),N(7)-trimethyl 5'-triphosphoguanosine)-(purine-ribonucleoside) in mRNA (rxn53647)